Pathway figure: Characterized pathways for Hyp metabolism
Paper: Anaerobic 4-hydroxyproline utilization: Discovery of a new glycyl radical enzyme in the human gut microbiome uncovers a widespread microbial metabolic activity. Yolanda Y. Huang, et al. Gut Microbes. 2018;9(5):437-451. PMC6219649, F2

Caption: Characterized pathways for Hyp metabolism. (A) Pathway for Stickland fermentation using l-proline (Pro) as an electron acceptor. The product of Pro reduction, 5-aminovalerate, can be further oxidized and reduced by certain Clostridiales to generate short-chain fatty acids and ammonia. (B) HypD provides an anaerobic route for Hyp metabolism. (C) In mammals, Hyp is oxidized to glyoxylate and pyruvate in a multistep pathway. (D) An oxidative pathway for Hyp metabolism generates α-ketoglutarate (α-KG) and ammonia as sources of carbon and nitrogen.
